Caption: Map of the cyclizidine gene cluster and proposed biosynthetic pathway.
Paper: Identification of the polyketide biosynthetic machinery for the indolizidine alkaloid cyclizidine. Wei Huang, et al. Org Lett. ;17(21):5344-5347. PMC4646845, F2
Pathway figure: Map of the cyclizidine gene cluster and proposed biosynthetic pathway
